MNXR199736: reaction in the MetaNetX namespace

Reaction: CO2 + 4-chloro-3-methylbut-2-enoyl-[ACPI domain within CurA polyketide synthase] = 4-chloro-3-methylpent-2-enedioyl-[ACPI domain within CurA polyketide synthase] + H(+)
Mass and charge balanced.
Compounds:
- CO2 (MNXM13; chebi:16526), CO2, charge 0, SMILES O=C=O
- 4-chloro-3-methylbut-2-enoyl-[ACPI domain within CurA polyketide synthase] (MNXM1562641; metacycM:4-Chloro-3-methylbut-2-enoyl-CurA-ACPI-Domain), C19H30ClN3O9PS*2, charge -1, SMILES [*]N[C@@H](COP(=O)([O-])OCC(C)(C)[C@@H](O)C(=O)NCCC(=O)NCCSC(=O)/C=C(\C)CCl)C([*])=O
- 4-chloro-3-methylpent-2-enedioyl-[ACPI domain within CurA polyketide synthase] (MNXM1562642; metacycM:4-Chloro-3-methylpent-2-enedioyl-CurA-ACPI-Domain), C20H29ClN3O11PS*2, charge -2, SMILES [*]N[C@@H](COP(=O)([O-])OCC(C)(C)[C@@H](O)C(=O)NCCC(=O)NCCSC(=O)/C=C(\C)C(Cl)C(=O)[O-])C([*])=O
- H(+) (MNXM1; mnx:PROTON), H, charge 1, SMILES [H+]
EC numbers: 4.1.1.ai

The same reaction in each source database:
- MetaCyc RXN-23043: 4-chloro-3-methylpent-2-enedioyl-[ACPI domain within CurA polyketide synthase] + H+ => 4-chloro-3-methylbut-2-enoyl-[ACPI domain within CurA polyketide synthase] + CO2
